Automatic matches of the figure's words to Homo sapiens gene names (unchecked): EPO, EPOR, NFATC1, KLF1

Caption: (A) IL-2 signals are essential to lower the integrin-cAMP-NFAT signaling, and in facilitating optimal KLF1 and EpoR expression, which results in normal erythropoiesis in the BM. (B) Deficiency in IL-2 or of any component of IL-2 signaling pathway leads to upregulated integrin-cAMP-NFAT signaling as well as suppressed Klf1 and Epor expression. Both these defects combinedly result in enhanced cell death of immature erythrocytes leading to the development of severe anemia in IL-2 signaling-deficient mice. Grey dashed arrow represents lack of Epo signaling.
Paper: NFAT-mediated defects in erythropoiesis cause anemia in Il2−/− mice. Sabrina Giampaolo, et al. Oncotarget. 2018 Feb 9;9(11):9632-9644. PMC5839390, F6
Pathway figure: NFAT-mediated defects in erythropoiesis cause anemia in Il2−/− mice
